Tamoxifen
Mesocricetus auratus, Comparative Toxicogenomics Database, MeSH D013629

Interactions in context:
- Tamoxifen inhibits the reaction [Estradiol results in increased expression of AURKA protein] (PMID 18497064)
- Tamoxifen inhibits the reaction [Estradiol results in increased expression of AURKB protein] (PMID 18497064)
- Tamoxifen inhibits the reaction [Estradiol results in decreased activity of LPO protein] (PMID 16469299)
